One subsystem of iAM_Pf480, a genome-scale metabolic model of Plasmodium falciparum 3D7: 1 reaction and 1 gene.
The model file names no subsystems; reactions are grouped by the subsystem or pathway that their identifiers have in BiGG, VMH, KEGG or MetaCyc, so a group may be only a fragment of its pathway.

- Farnesyl diphosphate + Isopentenyl diphosphate → Geranylgeranyl diphosphate + Diphosphate in the cytosol. Farnesyltranstransferase (EC 2.5.1.29), encoded by FTB [PF3D7_1147500]. Rhea 17656, 17653; KEGG R02061; MetaNetX MNXR99650.

Subsystem: Cholesterol metabolism